# Nitroethane
KEGG compound C01837

Properties:
* Formula: C2H5NO2
* Exact mass: 75.0320
* Mol weight: 75.07

Reactions:
* Nitrite + Acetaldehyde + Hydrogen peroxide <=> Nitroethane + Oxygen + H2O (R00799, EC 1.7.3.1)

Cross-references:
* CAS: 79-24-3
* PubChem: 4956
* ChEBI: 16268
* PDB-CCD: NIE[PDBj]
* J-GLOBAL: J3.837G
